Reaction: CO2 (MNXM13) + 3-Oxostearoyl-[acp] (MNXM725970) + ACP (MNXM740696) = palmitoyl-[acyl-carrier protein] (MNXM728536) + Malonyl-acyl-carrierprotein- (MNXM731940)
Not balanced or not checked.
Compounds:
- CO2 (MNXM13; chebi:16526), CO2, charge 0, SMILES O=C=O
- 3-Oxostearoyl-[acp] (MNXM725970; seedM:cpd14938)
- ACP (MNXM740696; seedM:cpd11493)
- palmitoyl-[acyl-carrier protein] (MNXM728536; chebi:5697), C16H31OS*, charge 0, SMILES [*]SC(=O)CCCCCCCCCCCCCCC
- Malonyl-acyl-carrierprotein- (MNXM731940; seedM:cpd11492)

The same reaction in each source database:
- ModelSEED: H+ + hexadecanoyl-acp + Malonyl-acyl-carrierprotein- = CO2 + ACP + 3-Oxostearoyl-[acp]

Names: R07762; 3-oxoacyl-[acyl-carrier-protein] synthase; 3-oxoacyl-[acyl-carrier-protein] synthase homolog; 3oxoacyl-acp synthase (c18:0); CEM1_8; beta-ketoacyl-[acyl-carrier-protein] synthase II; beta-ketoacyl-[acyl-carrier-protein] synthase I
EC numbers: 2.3.1.-; 2.3.1.179 (beta-ketoacyl-[acyl-carrier-protein] synthase II); 2.3.1.41 (beta-ketoacyl-[acyl-carrier-protein] synthase I)
Source identifiers: ModelSEED rxn07576, ModelSEED rxn30096
MetaNetX MNXR150061
